OR7G2: pathway-derived functional interactions
Reactome functional interaction network. Organism: Homo sapiens.

- OR7G2 is functionally linked, without direction, to [same complex, shared input] GNAL, GNB1, GNG13.